2'-hydroxychalcone
Homo sapiens, Comparative Toxicogenomics Database, MeSH C013031

2'-hydroxychalcone results in decreased activity of protein:
- CYP1A1, CYP1B1 (PMID 15596260)

Interactions in context:
- 2'-hydroxychalcone inhibits the reaction [9,10-Dimethyl-1,2-benzanthracene results in increased expression of CYP1A1 mRNA] (PMID 15596260)
- 2'-hydroxychalcone inhibits the reaction [9,10-Dimethyl-1,2-benzanthracene results in increased expression of CYP1B1 mRNA] (PMID 15596260)
